Possible Homo sapiens genes, matched automatically to the figure's text: NDRG1, JUN, EP300, CREBBP, FOXO3, EGR1, IL2, STAT3, EOMES

Caption: The GGIN identified by IPA software. The input was the list of 23 mTOR-related genes described in . Imported gene identifiers were mapped to corresponding gene objects and overlaid onto the global molecular network identified by the IPA algorithm. Edge relationship and node type symbols illustrate the nature of the relationship among genes, considering the functionality of each gene supplied. Solid lines: direct interaction. Dashed lines: indirect interaction. Shaded nodes: the genes present in the input list. Empty nodes: the genes inserted after high confident prediction by the IPA algorithm. Fold changes and changes in expression pattern were calculated based on A151 treatment.
Paper: A suppressive oligodeoxynucleotide expressing TTAGGG motifs modulates cellular energetics through the mTOR signaling pathway. Volkan Yazar, et al. Int Immunol. 2020 Jan;32(1):39-48. PMC7185194, F2
Pathway figure: GGIN identified by IPA software
